APC-c
Type: complex
Organism: Homo sapiens
Identifier: SIGNOR-C150
Members: CDC27, CDC16, CDC26, ANAPC13, ANAPC1, ANAPC11, CDC23, ANAPC7, ANAPC5, ANAPC4, ANAPC2, ANAPC10

Curated causal relations that act on it:
1. CDC20 (Cell division cycle protein 20 homolog) up-regulates the activity of APC-c (complex) by binding.
  Evidence (PMID 16896351): In addition to E2 enzymes, APC/C activity is also strictly dependent on one of several co-activator proteins that associate with APC/C during specific periods of the cell cycle. The best studied of these are Cdc20 and Cdh1
  Evidence (PMID 23287467; Homo sapiens, HEK-293 cell): Here, we show that human REV1 undergoes proteosomal degradation mediated by the E3 ubiquitin ligase known as anaphase-promoting complex (APC). REV1 associates with APC. Overexpression of APC coactivator CDH1 or CDC20 promotes polyubiquitination and proteosomal degradation of REV1.
  Evidence (PMID 23979597; Homo sapiens, HEK-293 cell): We showed that PHF8 interacts with the CDC20-containing APC (APC(cdc20)) primarily during mitosis. we demonstrate that mutations of the LXPKXLF motif abrogate polyubiquitylation of PHF8 by the APC. APC substrates are typically cell cycle regulators, and consistent with this, the loss of PHF8 leads to prolonged G2 phase and defective mitosis.
2. CDH1 (Cadherin-1) up-regulates the activity of APC-c (complex) by binding.
  Evidence (PMID 18662541): In early mitosis, APC/C is activated through binding to Cdc20, and in late M, Cdc20 is replaced by Cdh1, the second activator of APC/C.
3. FZR1 (Fizzy-related protein homolog) up-regulates the activity of APC-c (complex) by binding.
  Evidence (PMID 12023018; Chlorocebus aethiops, COS cell): We previously showed that human Aurora-A is turned over through the anaphase promoting complex/cyclosome (APC/C)–ubiquitin–proteasome pathway. The association of two distinct WD40 repeat proteins known as Cdc20 and Cdh1, respectively, sequentially activates the APC/C. The present study shows that Aurora-A degradation is dependent on hCdh1 in vivo, not on hCdc20, and that Aurora-A is targeted for proteolysis through distinct structural features of the destruction box, the KEN box motifs and its kinase activity.
  Evidence (PMID 16896351): In addition to E2 enzymes, APC/C activity is also strictly dependent on one of several co-activator proteins that associate with APC/C during specific periods of the cell cycle. The best studied of these are Cdc20 and Cdh1
  Evidence (PMID 23287467; Homo sapiens, HEK-293 cell): Here, we show that human REV1 undergoes proteosomal degradation mediated by the E3 ubiquitin ligase known as anaphase-promoting complex (APC). REV1 associates with APC. Overexpression of APC coactivator CDH1 or CDC20 promotes polyubiquitination and proteosomal degradation of REV1.
4. PIWIL1 (Piwi-like protein 1) up-regulates APC-c (complex) by binding.
  Evidence (PMID 32203416; Homo sapiens, pancreatic ductal adenocarcinoma cell): PIWIL1 leads to the constitutive activation of APC/C in PDAC cells. Here, we show that in the absence of piRNAs, human PIWIL1 in PDAC functions as an oncoprotein by activating the anaphase promoting complex/cyclosome (APC/C) E3 complex, which then targets a critical cell adhesion-related protein, Pinin, to enhance PDAC metastasis. Collectively, these results demonstrate that Pinin is an authentic substrate of APC/CPIWIL1 in PDAC cells.
5. UBE2S (Ubiquitin-conjugating enzyme E2 S) up-regulates the activity of APC-c (complex) by binding.
  Evidence (PMID 19822757; Homo sapiens, HeLa cell): Here, we identify the highly conserved Ube2S as a regulator of human and Drosophila APC/C. Ube2S functions as a K11-specific chain elongating E2 of APC/C, which depends on chain initiation by UbcH10. Together, UbcH10 and Ube2S are required for the degradation of all APC/C substrates tested so far, spindle formation, and progression of cells through mitosis.
6. MCC (complex: BUB3, BUB1B, CDC20, MAD2L1) down-regulates the activity of APC-c (complex) by binding.
  Evidence (PMID 25092294; Homo sapiens, HeLa cell): The mitotic (or spindle assembly) checkpoint system delays anaphase until all chromosomes are correctly attached to the mitotic spindle. When the checkpoint is active, a Mitotic Checkpoint Complex (MCC) assembles and inhibits the ubiquitin ligase Anaphase-Promoting Complex/Cyclosome (APC/C). MCC is composed of the checkpoint proteins Mad2, BubR1, and Bub3 associated with the APC/C activator Cdc20.
7. APC-c (complex: CDC27, CDC16, CDC26, ANAPC13, ANAPC1, ANAPC11, CDC23, ANAPC7, ANAPC5, ANAPC4, ANAPC2, ANAPC10) destabilizes APC-c (complex) by polyubiquitination.
  Evidence (PMID 22086178; Homo sapiens, HEK-293 cell): Cdc20 is a co-activator of the anaphase-promoting complex/cyclosome (APC/C complex), which recruits substrates at particular phases of the cell cycle and mediates their degradation. Overexpression of Cdc20 resulted in decreased levels of both endogenous Sp100 protein and overexpressed Sp100 mRNA in HEK 293 cells. Our results suggested that sp100 is a novel substrate of Cdc20 and it is degraded by the ubiquitination pathway. The intact D-box of Sp100 was necessary for this process.
8. ANAPC1 (Anaphase-promoting complex subunit 1) is a component of APC-c (complex).
  Evidence (PMID 16896351): The anaphase promoting complex/cyclosome (APC/C) is a ubiquitin ligase that has essential functions in and outside the eukaryotic cell cycle. It is the most complex molecular machine that is known to catalyse ubiquitylation reactions, and it contains more than a dozen subunits that assemble into a large 1.5-MDa complex.
9. ANAPC10 (Anaphase-promoting complex subunit 10) is a component of APC-c (complex).
  Evidence (PMID 16896351): The anaphase promoting complex/cyclosome (APC/C) is a ubiquitin ligase that has essential functions in and outside the eukaryotic cell cycle. It is the most complex molecular machine that is known to catalyse ubiquitylation reactions, and it contains more than a dozen subunits that assemble into a large 1.5-MDa complex.
10. ANAPC11 (Anaphase-promoting complex subunit 11) is a component of APC-c (complex).
  Evidence (PMID 16896351): The anaphase promoting complex/cyclosome (APC/C) is a ubiquitin ligase that has essential functions in and outside the eukaryotic cell cycle. It is the most complex molecular machine that is known to catalyse ubiquitylation reactions, and it contains more than a dozen subunits that assemble into a large 1.5-MDa complex.
11. ANAPC13 (Anaphase-promoting complex subunit 13) is a component of APC-c (complex).
  Evidence (PMID 16896351): The anaphase promoting complex/cyclosome (APC/C) is a ubiquitin ligase that has essential functions in and outside the eukaryotic cell cycle. It is the most complex molecular machine that is known to catalyse ubiquitylation reactions, and it contains more than a dozen subunits that assemble into a large 1.5-MDa complex.
12. ANAPC2 (Anaphase-promoting complex subunit 2) is a component of APC-c (complex).
  Evidence (PMID 16896351): The anaphase promoting complex/cyclosome (APC/C) is a ubiquitin ligase that has essential functions in and outside the eukaryotic cell cycle. It is the most complex molecular machine that is known to catalyse ubiquitylation reactions, and it contains more than a dozen subunits that assemble into a large 1.5-MDa complex.
13. ANAPC4 (Anaphase-promoting complex subunit 4) is a component of APC-c (complex).
  Evidence (PMID 16896351): The anaphase promoting complex/cyclosome (APC/C) is a ubiquitin ligase that has essential functions in and outside the eukaryotic cell cycle. It is the most complex molecular machine that is known to catalyse ubiquitylation reactions, and it contains more than a dozen subunits that assemble into a large 1.5-MDa complex.
14. ANAPC5 (Anaphase-promoting complex subunit 5) is a component of APC-c (complex).
  Evidence (PMID 16896351): The anaphase promoting complex/cyclosome (APC/C) is a ubiquitin ligase that has essential functions in and outside the eukaryotic cell cycle. It is the most complex molecular machine that is known to catalyse ubiquitylation reactions, and it contains more than a dozen subunits that assemble into a large 1.5-MDa complex.
15. ANAPC7 (Anaphase-promoting complex subunit 7) is a component of APC-c (complex).
  Evidence (PMID 16896351): The anaphase promoting complex/cyclosome (APC/C) is a ubiquitin ligase that has essential functions in and outside the eukaryotic cell cycle. It is the most complex molecular machine that is known to catalyse ubiquitylation reactions, and it contains more than a dozen subunits that assemble into a large 1.5-MDa complex.
16. CDC16 (Cell division cycle protein 16 homolog) is a component of APC-c (complex).
  Evidence (PMID 16896351): The anaphase promoting complex/cyclosome (APC/C) is a ubiquitin ligase that has essential functions in and outside the eukaryotic cell cycle. It is the most complex molecular machine that is known to catalyse ubiquitylation reactions, and it contains more than a dozen subunits that assemble into a large 1.5-MDa complex.
17. CDC23 (Cell division cycle protein 23 homolog) is a component of APC-c (complex).
  Evidence (PMID 16896351): The anaphase promoting complex/cyclosome (APC/C) is a ubiquitin ligase that has essential functions in and outside the eukaryotic cell cycle. It is the most complex molecular machine that is known to catalyse ubiquitylation reactions, and it contains more than a dozen subunits that assemble into a large 1.5-MDa complex.
18. CDC26 (Anaphase-promoting complex subunit CDC26) is a component of APC-c (complex).
  Evidence (PMID 16896351): The anaphase promoting complex/cyclosome (APC/C) is a ubiquitin ligase that has essential functions in and outside the eukaryotic cell cycle. It is the most complex molecular machine that is known to catalyse ubiquitylation reactions, and it contains more than a dozen subunits that assemble into a large 1.5-MDa complex.
19. CDC27 (Cell division cycle protein 27 homolog) is a component of APC-c (complex).
  Evidence (PMID 16896351): The anaphase promoting complex/cyclosome (APC/C) is a ubiquitin ligase that has essential functions in and outside the eukaryotic cell cycle. It is the most complex molecular machine that is known to catalyse ubiquitylation reactions, and it contains more than a dozen subunits that assemble into a large 1.5-MDa complex.